Reaction class: O6a-O7a:*-R:C6a-C7a
KEGG reaction class RC00342 (atom-type changes at the reaction centre, the different atoms and the matched atoms)

Substrate-product pairs:
  Acetate / Acetic ester
  Carboxylate / Ester
  N5-Acyl-L-ornithine / N5-Acyl-L-ornithine ester
  alpha-Amino acid ester / alpha-Amino acid

Reactions:
  Acetic ester + H2O <=> Alcohol + Acetate (R00628)
  Ester + H2O <=> Alcohol + Carboxylate (R00630)
  N5-Acyl-L-ornithine ester + H2O <=> N5-Acyl-L-ornithine + Alcohol (R04070)
  alpha-Amino acid ester + H2O <=> alpha-Amino acid + Alcohol (R04191)
